Organism: Homo sapiens

Regulation collected from pathway and interaction resources:
1. AR (Androgen receptor) regulates transcription of [this gene product] [HTRIdb; PMID 20610535]
2. CREB1 (Cyclic AMP-responsive element-binding protein 1) induces transcription of [this gene product] [ExTRI, NTNU.Curated; PMID 21693594]
3. FOXP3 (Forkhead box protein P3) regulates transcription of [this gene product] [HTRIdb; PMID 20554955]
4. TP73 (Tumor protein p73) regulates transcription of [this gene product] [HTRIdb; PMID 21245298]

Intercellular roles and location: intracellular

Target: FILIP1L
Identifier: Q4L180
Protein name: Filamin A-interacting protein 1-like